EC 3.4.21.72: IgA-specific serine endopeptidase (BRENDA) (part 2 of 2)
Reaction: Cleavage of immunoglobulin A molecules at certain Pro-/- bonds in the hinge region. No small molecule substrates are known

Johnson, T.A.; Qiu, J.; Plaut, A.G.; Holyoak, T. Active-site gating regulates substrate selectivity in a chymotrypsin-like serine protease the structure of Haemophilus influenzae IgA1 protease (2009), J. Mol. Biol., 389, 559-574.
Organisms: Haemophilus influenzae
Protein: iga (P44969) (strain Rd 6His)
Natural substrates and products: immunoglobulin A1 + H2O -> oligopeptides derived from immunoglobulin A1 (IgA proteases only cleave the proline, serine and threonine rich hinge peptide unique to immunoglobulin A1)
Molecular weight: 108700 Da (calculated from amino acid sequence)
Crystal structure: hanging drop vapor diffusion method, using 0.1 M sodium acetate, pH 5.0, 0.1 M potassium dihydrogen phosphate and 10% (w/v) PEG 20000
Purification: Ni-NTA agarose column chromatography
Names used: IgA1 protease; IgAP; immunoglobulin A1 protease

He, S.; Su, Y.; Lin, Y.; Kuo, H. The surface domain of neisserial IgA1 protease plays a role in induction of bacterial adherence to human epithelial cells (2010), Asian Biomed., 4, 231-241.
Organisms: Neisseria meningitidis
Protein: Q0PVD3 (gene iga)
Natural substrates and products: additional information; comment, then products: the enzyme performs autoproteolysis at the SD domain (not stated)
Substrates and products: the enzyme performs autoproteolysis at the SD domain; products: (not stated); surface-exposed SD domain + H2O the enzyme cleaves its own isolated recombinant SD domain, single or linked with the alpha-protein, giving the L1 domain; products: (not stated)
Function: physiological function the enzyme performs autoproteolysis at the SD domain, which is important for bacterial adherence to host cells
Subunits: More the surface-exposed SD domain, resulting fromn autoproteolysis during autotransportation, of the enzyme is involved in the bacterial adherence to human host epithelial cell surfaces
Cloning: expression of the isolated surface-exposed SD domain in Escherichia coli
Purification: recombinant isolated surface-exposed SD domain from Escherichia coli to homogeneity
Names used: IgA1 protease

Iagudaeva, E.; Zhigis, L.; Razguliaeva, O.; Zueva, V.; Melnikov, E.; Zubov, V.; Kozlov, L.; Bichucher, A.; Kotelnikova, O.; Alliluev, A.; Avakov, A.; Rumsh, L. Isolation and determination of activity of IgA1 protease from Neisseria meningitidis (2010), Bioorg. Khim., 36, 89-97.
Organisms: Neisseria meningitidis
Protein: serogroup A
Function: the enzyme, isolated from meningococcus serogroup A, is capable of protecting mice infected with meningococcus of serogroup B
Purification: native enzyme from three inactivated intermediates of meningococcal vaccine production
Names used: IgA1 protease

Long, S.; Phan, E.; Vellard, M.C. The expression of soluble and active recombinant Haemophilus influenzae IgA1 protease in E. coli (2010), J. Biomed. Biotechnol., 2010, 253983.
Organisms: Haemophilus influenzae
Protein: iga (P44969)
Natural substrates and products: human IgA1 + H2O -> ? (the enzyme specifically cleaves the hinge region of human IgA1, the predominant class of immunoglobulin present on mucosal membranes)
Substrates and products: human IgA1 + H2O -> ?
Localisation: extracellular
Temperature optimum: 37 °C (assay at)
Cloning: expression of His-tagged IgA1 protease in Escherichia coli strain C41(DE3), method development and optimization by evaluation of expression of recombinant Haemophilus influenzae IgA1 protease by combining various expression plasmids, IgA1 protease constructs, and Escherichia coli strains under multiple conditions, overview
Purification: recombinant His-tagged IgA1 protease by nickel affinity chromatography, anion exchange chromatography, and gel filtration
Application: medicine (the IgA1 proteases may have the potential to cleave IgA1 complexes in the human host kidney and be a therapeutic agent for IgA1 nephropathy, a disease characterized by deposition of the IgA1 antibody in the glomerulus)
Names used: IgA1 protease

Xie, L.S.; Huang, J.; Qin, W.; Fan, J.M. Immunoglobulin A1 protease: a new therapeutic candidate for immunoglobulin A nephropathy (2010), Nephrology, 15, 584-586.
Organisms: Haemophilus influenzae, Neisseria gonorrhoeae, Neisseria meningitidis
Natural substrates and products: human IgA1 + H2O -> ? (IgA1 protease is a proteolytic enzyme with strict substrate specificity for human IgA1) [Haemophilus influenzae, Neisseria gonorrhoeae, Neisseria meningitidis]
Substrates and products: human IgA1 + H2O -> ? (human IgA1 possesses a unique hinge region composed of a repeated sequence rich in proline, serine and threonine, which are the specific cleavage sites of IgA1 protease) [Haemophilus influenzae, Neisseria gonorrhoeae, Neisseria meningitidis]
Application: medicine (IgA1 protease may be an effective therapeutic candidate for IgAN by removing the mesangial deposited IgA1 in glomerular mesangium leading to immunoglobulin A nephropathy. The removal of IgA1 by IgA1 protease may separate the IgA1-containing immune complexes thereby eliminating its other components at the same time) [Haemophilus influenzae, Neisseria gonorrhoeae, Neisseria meningitidis]
Names used: IgA1 protease [Haemophilus influenzae, Neisseria gonorrhoeae, Neisseria meningitidis]; immunoglobulin A1 protease [Haemophilus influenzae, Neisseria gonorrhoeae, Neisseria meningitidis]

Murphy, T.; Lesse, A.; Kirkham, C.; Zhong, H.; Sethi, S.; Munson Jr., R. A clonal group of nontypeable Haemophilus influenzae with two IgA proteases is adapted to infection in chronic obstructive pulmonary disease (2011), PLoS ONE, 6, e25923.
Organisms: Haemophilus influenzae
Protein: nontypeable Haemophilus influenzae strains, COPD strains, genes igaA and igaB
Function: evolution (Haemophilus influenzae has likely acquired igaB from Neisseria meningitidis, the acquisition is accompanied by a about 20 kb genomic inversion that is present only in strains that have igaB, overview); physiological function (the clonally related group of strains of nontypeable Haemophilus influenzae that has two IgA1 protease genes, iga and igaB, is adapted for colonization and infection in chronic obstructive pulmonary disease, COPD)
Cloning: igaB, COPD strains, DNA sequence determination and analysis, sequence comparisons and relation to strain 11P6H, clonal relationship among the strains, overview
Names used: IgA protease

Yagudaeva, E.; Zhigis, L.; Razgulyaeva, O.; Zueva, V.; Melnikov, E.; Zubov, V.; Kozlov, L.; Bichucher, A.; Kotelnikova, O.; Alliluev, A.; Avakov, A.; Rumsh, L. Isolation and determination of the activity of IgA1 protease from Neisseria meningitidis (2010), Russ. J. Bioorg. Chem., 36, 81-89.
Organisms: Neisseria meningitidis
Protein: serogroup A
Natural substrates and products: human IgA1 + H2O -> ? (the enzyme possesses a unique substrate specificity to immunoglobulin A1)
Function: IgA1 protease isolated from serogroup A meningococcus is capable of protecting experimental mice infected with meningococcus of serogroup B
Subunits: x * 120000, SDS-PAGE
Molecular weight: 120000 Da (x * 120000, SDS-PAGE)
pH optimum: 9.5 (assay at)
Purification: development and evaluation of a method for isolation and purification of IgA1 protease from a culture of Neisseria meningitidis serogroup A, purification involves absorption, hydrophobic interaction, anion exchange, and jacalin affinity chromatography steps, to homogeneity, overview
Names used: IgA1 protease

Zhang, A.; Mu, X.; Chen, B.; Han, L.; Chen, H.; Jin, M. IgA1 protease contributes to the virulence of Streptococcus suis (2011), Vet. Microbiol., 148, 436-439.
Organisms: Streptococcus suis, Streptococcus suis 05ZYS
Protein: serotype 2, isolated from pig brain, gene iga [Streptococcus suis, Streptococcus suis 05ZYS]
Natural substrates and products: porcine IgA1 + H2O -> ? [Streptococcus suis, Streptococcus suis 05ZYS]
Function: physiological function (IgA1 protease is a virulence factor of the pathogenic bacterium required for its pathogenesis) [Streptococcus suis]
Variants: construction of an isogenic iga mutant DELTAiga by allelic replacement, which shows significantly decreased lethality to pigs. Removal of gene iga contributes to weakening the ability of Streptoccocus suis in breaking through the mucosa barrier of a host and its inability to invade the pigs [Streptococcus suis]
Names used: IgA1 protease [Streptococcus suis]

Mistry, D.V.; Stockley, R.A. The cleavage specificity of an IgA1 protease from Haemophilus influenzae (2011), Virulence, 2, 103-110.
Organisms: Haemophilus influenzae
Protein: iga (P44969) (non-typeable Haemophilus influenzae, NTHI, gene iga)
Natural substrates and products: human IgA1 + H2O -> ? (unique cleavage specificity of the NTHI IgA1 protease)
Substrates and products: human IgA1 + H2O -> ? (deglycosylated human IgA1, the IgA1 protease cleaves two peptide bonds within the human IgA1 hinge region at replicate sequences, cleavage of human IgA1 produces two different sized Fc fragments with N-terminal sequence Thr-Pro-Ser-Pro-Ser); no activity with human IgA2
Inhibitors (-): no inhibition by natural protease inhibitors SLPI, alpha-1-antitrypsin, cathepsin G and cystatin C, and by synthetic protease inhibitors Tos-Lys-chloromethylketone, and ZD0892
Source tissue: NTHI is a Gram-negative coccobacillus, which colonizes the human upper respiratory tract as part of the normal flora
Cloning: gene iga, DNA and amino acid sequence determination and analysis
Names used: IgA1 protease

Choudary, S.K.; Qiu, J.; Plaut, A.G.; Kritzer, J.A. Versatile substrates and probes for IgA1 protease activity (2013), ChemBioChem, 14, 2007-2012.
Organisms: Neisseria gonorrhoeae, Neisseria gonorrhoeae MKB, Neisseria meningitidis, Neisseria meningitidis 1C
Natural substrates and products: human immunoglobulin A1 + H2O -> immunoglobulin Fabalpha + immunoglobulin Fc [Neisseria gonorrhoeae, Neisseria meningitidis, Neisseria gonorrhoeae MKB, Neisseria meningitidis 1C]
Names used: IgA1 protease [Neisseria gonorrhoeae, Neisseria meningitidis]; IgAP [Neisseria gonorrhoeae, Neisseria meningitidis]; immunoglobulin A1 protease [Neisseria gonorrhoeae, Neisseria meningitidis]

Murphy, T.F.; Kirkham, C.; Jones, M.M.; Sethi, S.; Kong, Y.; Pettigrew, M.M. Expression of IgA proteases by Haemophilus influenzae in the respiratory tract of adults with chronic obstructive pulmonary disease (2015), J. Infect. Dis., 212, 1798-1805.
Organisms: Haemophilus influenzae, Haemophilus influenzae 124P3H1, Haemophilus influenzae RD
Protein: igaB (N0BM78), iga2 (Q19V48) (igaB (N0BM78): isoform IgaA1; iga2 (Q19V48): isoform IgaA2) [Haemophilus influenzae]; iga2 (Q19V48) (isoform IgaA2) [Haemophilus influenzae 124P3H1]; igaB (N0BM78) (isoform IgaA1) [Haemophilus influenzae RD]
Natural substrates and products: Immunoglobulin A1 + H2O -> ? [Haemophilus influenzae, Haemophilus influenzae 124P3H1, Haemophilus influenzae RD]
Names used: IgA protease [Haemophilus influenzae]; IgaA1 (isoform) [Haemophilus influenzae]; IgaA2 (isoform) [Haemophilus influenzae]

Bek-Thomsen, M.; Poulsen, K.; Kilian, M. Occurrence and evolution of the paralogous zinc metalloproteases IgA1 protease, ZmpB, ZmpC, and ZmpD in Streptococcus pneumoniae and related commensal species (2012), mBio, 3, e00303-12.
Organisms: no activity in Streptococcus suis

Bek-Thomsen, M.; Poulsen, K.; Kilian, M. Occurrence and evolution of the paralogous zinc metalloproteases IgA1 protease, ZmpB, ZmpC, and ZmpD in Streptococcus pneumoniae and related commensal species (2012), mBio, 3, e00303.
Organisms: no activity in Streptococcus australis, no activity in Streptococcus cristatus, no activity in Streptococcus oligofermentans, no activity in Streptococcus parasanguinis, no activity in Streptococcus peroris, Streptococcus mitis, Streptococcus mitis SK569, Streptococcus sanguinis, Streptococcus sanguinis SK150, Streptococcus sanguinis SK353, Streptococcus sanguinis SK678, Streptococcus sanguinis VMC66
Protein: F9MKY1 [Streptococcus mitis, Streptococcus mitis SK569]; A0A859EML3, F0FDI1, F0FRC4, F0IMK7 [Streptococcus sanguinis]; F0IMK7 [Streptococcus sanguinis SK150]; F0FDI1 [Streptococcus sanguinis SK353]; F0FRC4 [Streptococcus sanguinis SK678]; A0A859EML3 [Streptococcus sanguinis VMC66]
Natural substrates and products: Immunoglobulin A1 + H2O -> ? [Streptococcus sanguinis, Streptococcus mitis, Streptococcus sanguinis SK150, Streptococcus sanguinis VMC66, Streptococcus sanguinis SK678, Streptococcus sanguinis SK353, Streptococcus mitis SK569]
Names used: IgA1 protease [Streptococcus sanguinis, Streptococcus mitis]

Roussel-Jazede, V.; Arenas, J.; Langereis, J.D.; Tommassen, J.; van Ulsen, P. Variable processing of the IgA protease autotransporter at the cell surface of Neisseria meningitidis (2014), Microbiology, 160, 2421-2431.
Organisms: Neisseria meningitidis, Neisseria meningitidis H44/76
Natural substrates and products: human immunoglobulin A1 + H2O -> immunoglobulin Fabalpha + immunoglobulin Fc [Neisseria meningitidis, Neisseria meningitidis H44/76]
Localisation: membrane (IgA protease of Neisseria meningitidis consists of an N-terminal signal sequence, a passenger domain and a C-terminal translocator domain that assists in the secretion of the passenger domain across the outer membrane. The protease domain is released into the extracellular milieu either via autocatalytic processing or via cleavage by the autotransporter NalP) [Neisseria meningitidis]
Subunits: x * 106000, protease domain, SDS-PAGE [Neisseria meningitidis]; x * 170000, full-length protein, SDS-PAGE [Neisseria meningitidis]
Molecular weight: 106000 Da (x * 106000, protease domain, SDS-PAGE) [Neisseria meningitidis]; 170000 Da (x * 170000, full-length protein, SDS-PAGE) [Neisseria meningitidis]
Names used: IgA protease [Neisseria meningitidis]

Zhigis, L.S.; Kotelnikova, O.V.; Vikhrov, A.A.; Zinchenko, A.A.; Serova, O.V.; Zueva, V.S.; Razgulyaeva, O.A.; Gordeeva, E.A.; Melikhova, T.D.; Nokel, E.A.; Alliluev, A.P.; Drozhzhina, E.Y.; Rumsh, L.D. A new methodological approach to estimation of IgA1 and IgA2 content in human serum using recombinant IgA1 protease from Neisseria meningitidis (2015), Biotechnol. Lett., 37, 2289-2293 .
Organisms: Neisseria meningitidis serogroup B, Neisseria meningitidis serogroup B H44/76
Natural substrates and products: immunglobulin A1 + H2O -> immunglobulin Fc + immunglobulin Fd (IgA1 from human serum) [Neisseria meningitidis serogroup B, Neisseria meningitidis serogroup B H44/76]
Function: malfunction (the IgA1/IgA2 ratio is 6.3 for the healthy volunteers and 12.8 for patients with meningitis. IgA2 for the patients with meningitis and the healthy volunteers are almost unchanged, 1:86 and 1:121, respectively) [Neisseria meningitidis serogroup B]; physiological function (ability of IgA1 protease to cleave exclusively IgA1 without affecting IgA2 molecules) [Neisseria meningitidis serogroup B]
Variants: S267A (site-directed mutagenesis, catalytically inactive mutant) [Neisseria meningitidis serogroup B]
Molecular weight: 107000 Da [Neisseria meningitidis serogroup B]
Temperature optimum: 37 °C (assay at) [Neisseria meningitidis serogroup B]
Application: analysis (the ability of IgA1 protease to cleave exclusively IgA1 without affecting IgA2 molecules allows a more economical and reliable method for determination of these antibody subclasses in human sera based on recombinant Neisseria meningitidis IgA1 protease. Estimation of IgA1 and IgA2 content in human serum and of IgA subclass levels and IgA1/IgA2 ratio using recombinant active and inactive forms of IgA1 protease from Neisseria meningitidis, method evaluation, overview) [Neisseria meningitidis serogroup B]
Names used: IgA1 protease [Neisseria meningitidis serogroup B]

Gallo, M.C.; Kirkham, C.; Eng, S.; Bebawee, R.S.; Kong, Y.; Pettigrew, M.M.; Tettelin, H.; Murphy, T.F. Changes in IgA protease expression are conferred by changes in genomes during persistent infection by nontypeable Haemophilus influenzae in chronic obstructive pulmonary disease (2018), Infect. Immun., 86, e00313-18 .
Organisms: Haemophilus influenzae NTHI
Protein: nontypeable Haemophilus influenzae
Function: evolution (expression of IgA proteases is variable from strain to strain among NTHi. Analysis of IgA protease expression by 101 persistent strains (median duration of persistence) collected longitudinally from patients enrolled in a 20-year study of COPD upon initial acquisition and immediately before clearance from the host. Upon acquisition, 89 (88%) express IgA protease. A total of 16 of 101 (16%) strains of NTHi alter expression of IgA protease during persistence. Indels and slipped-strand mispairing of mononucleotide repeats confer changes in expression of igaA2. Mechanism of changes in expression, overview); physiological function (nontypeable Haemophilus influenzae (NTHi) expresses four IgA protease variants (A1, A2, B1, and B2) that play different roles in virulence); physiological function (nontypeable Haemophilus influenzae (NTHi) expresses four IgA protease variants (A1, A2, B1, and B2) that play different roles in virulence. Expression of IgA protease B2 during persistence in COPD is dynamic and the frequent changes in expression are regulated by slipped-strand mispairing of the igaB2 gene)
Cloning: gene igA1, genotyping and expression analysis; gene igB2, genotyping and expression analysis, expression of IgA protease B2 varies throughout the duration of persistence. Expression of IgA protease B2 during persistence in COPD is dynamic, and the frequent changes in expression are regulated by slipped-strand mispairing of the igaB2 gene
Names used: IgA protease A1; IgA protease B2; IgaA1; IgaB2

Lechner, S.M.; Abbad, L.; Boedec, E.; Papista, C.; Le Stang, M.B.; Moal, C.; Maillard, J.; Jamin, A.; Bex-Coudrat, J.; Wang, Y.; Li, A.; Martini, P.G.; Monteiro, R.C.; Berthelot, L. IgA1 protease treatment reverses mesangial deposits and hematuria in a model of IgA nephropathy (2016), J. Am. Soc. Nephrol., 27, 2622-2629 .
Organisms: Haemophilus influenzae
Natural substrates and products: immunglobulin A1 + H2O -> immunglobulin Fc + immunglobulin Fd
Function: physiological function (IgA1 protease treatment reverses mesangial deposits and hematuria in a model of IgA nephropathy, overview)
Cloning: recombinant intracellular expression of the enzyme in inclusion bodies in Escherichia coli in fed-batch fermentation
Purification: recombinant refolded enzyme solubilized from Escherichia coli inclusion bodies by ion exchange and hydrophobic interaction chromatography, followed by ultrafiltration and diafiltration
Renaturation: recombinant enzyme from Escherichia coli inclusion bodies by urea solubilization and refolding
Names used: IgA1 protease; IgA1?P

Kotelnikova, O.; Alliluev, A.; Zinchenko, A.; Zhigis, L.; Prokopenko, Y.; Nokel, E.; Razgulyaeva, O.; Zueva, V.; Tokarskaya, M.; Yastrebova, N.; Gordeeva, E.; Melikhova, T.; Kaliberda, E.; Rumsh, L. Protective potency of recombinant meningococcal IgA1 protease and its structural derivatives upon animal invasion with meningococcal and pneumococcal infections (2019), Microbes Infect., 21, 336-340 .
Organisms: Neisseria meningitidis serogroup B, Neisseria meningitidis serogroup B B44/76
Function: immunization of mice with recombinant IgA1 protease of Neisseria meningitidis or several structural derivatives thereof protects the animals infected with a variety of deadly pathogens, including Neisseria meningitidis serogroups A, B, and C and 3 serotypes of Streptococcus pneumonia. In sera of rabbits immunized with inactivated pneumococcal cultures, antibodies binding IgA1-protease from Neisseria meningitidis serogroup B are detected. Cross-reactive protection against meningococcal and pneumococcal infections in vivo [Neisseria meningitidis serogroup B]
Cloning: recombinant expression of tagged IgA1 protease of Neisseria meningitidis or several structural derivatives thereof, recombinant IgA1pr from Neisseria meningitidis serogroup B strain B44/76 with the primary structure MA28-P1004LEH6 and its N-terminal fragment (protein I, ME135-H328LEH6), proteins II and III are fusion recombinant proteins containing three or two fragments from different regions of base molecule IgA1pr MA28-P1004LEH6. Protein II contains fragments from the N-terminal, central, and C-terminal regions of the base molecule MA28-P1004LEH6, protein III contains fragments from the N-terminal and C-terminal regions of the base molecule [Neisseria meningitidis serogroup B]
Application: medicine (immunization of animals with IgA1pr MA28-P1004LEH6 or proteins I, II, III provides the formation of immunological memory and can protect against both meningococcal and a number of pneumococcal fatal infections. Protective properties of meningococcal IgA1pr MA28-P1004LEH6 and proteins I, II, III against pneumococci may be attributed to their conformational epitopes close in structure to epitopes of pneumococcal surface proteins. In the model of passive animal protection, sera from rabbits immunized with Streptococcus pneumoniae of different serotypes are shown to be capable of animal protection from infection with Neisseria meningitidis, at least serogroup B. Pneumococcal and meningococcal infections can cause a crossprotective effect. This makes meningococcal IgA1 proteases and their recombinant derivatives the potential components of polyvalent vaccines) [Neisseria meningitidis serogroup B]
Names used: IgA1 protease [Neisseria meningitidis serogroup B]; IgA1-protease [Neisseria meningitidis serogroup B]; IgA1pr [Neisseria meningitidis serogroup B]

Wang, H.; Zhong, X.; Li, J.; Zhu, M.; Wang, L.; Ji, X.; Fan, J.; Wang, L. Cloning and expression of H. influenzae 49247 IgA protease in E. coli (2018), Mol. Biotechnol., 60, 134-140 .
Organisms: Haemophilus influenzae, Haemophilus influenzae ATCC 49247
Natural substrates and products: immunglobulin A1 + H2O -> immunglobulin Fc + immunglobulin Fd (human IgA1, cleavage at the hinge region) [Haemophilus influenzae, Haemophilus influenzae ATCC 49247]; the IgA protease from Haemophilus influenzae strain ATCC 49247 has a high activity and the ability to degrade human in vivo deposited aberrantly glycosylated IgA1-containing immune complex [Haemophilus influenzae, Haemophilus influenzae ATCC 49247]
Substrates and products: the enzyme performs autocatalysis at its autocleavage site [Haemophilus influenzae, Haemophilus influenzae ATCC 49247]
Function: evolution (Haemophilus influenzae 49247 IgA protease shows unique DNA and amino acid sequence but with typical endopeptidase domain and beta transporter domain compared to known IgA proteases from the same species) [Haemophilus influenzae]; physiological function (the IgA protease from Haemophilus influenzae strain ATCC 49247 has a high activity and the ability to degrade human in vivo deposited aberrantly glycosylated IgA1-containing immune complex. In addition to be a pathogenic factor, IgA protease is also proven to serve as a potential therapeutic agent in the treatment of IgA nephropathy (IgAN)) [Haemophilus influenzae]
Post-translational modification: proteolytic modification (the enzyme performs autocatalysis at its autocleavage site) [Haemophilus influenzae]
Molecular weight: 130000 Da (recombinant extracellular His6-tagged IgA protease, gel filtration) [Haemophilus influenzae]
Cloning: gene igaA, DNA and amino acid sequence determination and analysis, sequence comparisons and phylogenetic tree, constitutive recombinant expression of codon-optimized gene encoding His6-tagged IgA protease in Escherichia coli and secretion of the enzyme to the culture medium [Haemophilus influenzae]
Purification: recombinant extracellular His6-tagged IgA protease from Escherichia coli culture medium by nickel affinity chromatography, dialysis, and ultrafiltration, to over 95% purity [Haemophilus influenzae]
Names used: IgA protease [Haemophilus influenzae]

Besbes, A.; Le Goff, S.; Antunes, A.; Terrade, A.; Hong, E.; Giorgini, D.; Taha, M.K.; Deghmane, A.E. Hyperinvasive meningococci induce intra-nuclear cleavage of the NF-kappaB protein p65/RelA by meningococcal IgA protease (2015), PLoS Pathog., 11, e1005078 .
Organisms: Neisseria meningitidis serogroup C
Natural substrates and products: cleavage of p65/RelA occurs at the C-terminal region which contains the transactivation domain (TAD). Removal of the TAD from the rest of the protein may therefore disable the activation capacity of the native p65/RelA molecule; NF-kappaB p65/RelA component + H2O -> ? (specific cleavage at the C-terminal region of NF-kappaB p65/RelA component within the nucleus of infected cells)
Substrates and products: the enzyme performs autocatalysis at its autocleavage site; NF-kappaB p65/RelA component + H2O -> ? (specific cleavage at the C-terminal region of NF-kappaB p65/RelA component)
Function: the secreted 150 kDa meningococcal ST-11 IgA protease is carrying nuclear localisation signals (NLS) in its alpha-peptide moiety that allow efficient intranuclear transport in the host Hec-1-B cells; physiological function (while non-invasive isolates of Neisseria meningitidis (e.g. non-ST-11 isolate LNP19995) provoke a sustained NF-kappaB activation in epithelial cells, hyperinvasive isolates only induce an early NF-kappaB activation followed by a sustained activation of JNK and apoptosis. Elucidation of the mechanism conferring this differential modulation, specifically showing that ST-11 hyperinvasive isolates promote specific cleavage of NF-kappaB p65/RelA component in a secreted IgA protease-dependent manner. This cleavage occurs within the nuclear compartment. Secreted IgA protease from non-invasive isolates is unable to reach the nuclear compartment of infected cells, resulting in a sustained activation of NF-kappaB activity and subsequent cytoprotective effect. Modulation of NF-kappaB-related signaling is likely a double-edged sword to decide the fate of meningococcal infection. Both ST-11 and non-ST-11 isolates cause IkappaBalpha degradation. Meningococcal ST-11 isolates promote nuclear cleavage of p65 at late steps of infection through secreted IgA protease, overview. ST-11 IgA protease-mediated nuclear cleavage of p65/RelA alters selectively expression of NF-kappaB responsive genes in Hec-1-B cells)
Localisation: extracellular (the enzyme is secreted); the secreted 150 kDa meningococcal ST-11 IgA protease is carrying nuclear localisation signals (NLS) in its alpha-peptide moiety that allow efficient intranuclear transport in the host cell
Post-translational modification: proteolytic modification (the enzyme performs autocatalysis at its autocleavage site. Proteolytic cleavage of IgA protease may occur at two cleavage sites in ST-11 isolates LNP19995: CS1 autocleavage site (separating the protease domain from the alpha peptide) and CS2 autocleavage site (separating the alpha peptide from the translocator domain). The proteolytic cleavage may occur at the unique CS1 site, leading to release of alpha-peptide-lacking IgA protease in non-ST-11 isolates)
Variants: generation of an isogenic iga knockout mutant strain, analysis of infection efficiency and persistence in infected cells
Cloning: gene igaA, recombinant expression of C-terminally His6-tagged passenger domain of the strains LNP19995 (IgaP-19995) or LNP21019 (IgaP-21019)
Names used: IgA protease; ST-11 IgA protease

Wang, L.; Li, X.; Shen, H.; Mao, N.; Wang, H.; Cui, L.; Cheng, Y.; Fan, J. Bacterial IgA protease-mediated degradation of agIgA1 and agIgA1 immune complexes as a potential therapy for IgA nephropathy (2016), Sci. Rep., 6, 30964 .
Organisms: Haemophilus influenzae, Haemophilus influenzae ATCC 10211, Haemophilus influenzae ATCC 49247, Neisseria gonorrhoeae, Neisseria gonorrhoeae ATCC 49226, Neisseria meningitidis, Neisseria meningitidis ATCC 13090
Natural substrates and products: immunglobulin A1 + H2O -> immunglobulin Fc + immunglobulin Fd [Haemophilus influenzae, Neisseria gonorrhoeae, Neisseria meningitidis, Neisseria gonorrhoeae ATCC 49226, Haemophilus influenzae ATCC 10211, Haemophilus influenzae ATCC 49247, Neisseria meningitidis ATCC 13090]; IgA1 exists in forms of monomer, dimer, and oligomer (or polymer) in the physiological conditions and agIgA1 also exists as circulating IgA1-IgG immune complexes in patients with IgAN [Haemophilus influenzae, Neisseria gonorrhoeae, Neisseria meningitidis, Neisseria gonorrhoeae ATCC 49226, Haemophilus influenzae ATCC 10211, Haemophilus influenzae ATCC 49247, Neisseria meningitidis ATCC 13090]; immunglobulin A1 exists in forms of monomer, dimer, and oligomer (or polymer) in the physiological conditions and agimmunglobulin A1 also exists as circulating immunglobulin A1-immunglobulin G immune complexes in patients with IgAN [Haemophilus influenzae, Haemophilus influenzae ATCC 10211, Haemophilus influenzae ATCC 49247]
Substrates and products: aberrantly glycosylated immunglobulin A1 + H2O -> immunglobulin Fc + immunglobulin Fd (pathogenic human aberrantly glycosylated IgA1) [Haemophilus influenzae, Neisseria gonorrhoeae, Neisseria meningitidis, Neisseria gonorrhoeae ATCC 49226, Neisseria meningitidis ATCC 13090]; aberrantly glycosylated immunglobulin A1 + H2O -> immunglobulin Fc + immunglobulin Fd (pathogenic human aberrantly glycosylated immunglobulin A1) [Haemophilus influenzae]; degalactosylated IgA1 + H2O -> immunglobulin Fc + immunglobulin Fd (artificial substrate, high activity) [Neisseria meningitidis]; degalactosylated immunglobulin A1 + H2O -> immunglobulin Fc + immunglobulin Fd (artificial substrate, high activity) [Haemophilus influenzae, Neisseria gonorrhoeae]; desialylated and degalactosylated immunglobulin A1 + H2O -> immunglobulin Fc + immunglobulin Fd (artificial substrate, high activity) [Haemophilus influenzae, Neisseria gonorrhoeae, Neisseria meningitidis]; desialylated IgA1 + H2O -> immunglobulin Fc + immunglobulin Fd (artificial substrate) [Haemophilus influenzae, Neisseria gonorrhoeae]; desialylated immunglobulin A1 + H2O -> immunglobulin Fc + immunglobulin Fd (artificial substrate) [Haemophilus influenzae, Neisseria meningitidis]; desialylated/degalactosylated immunglobulin A1 + H2O -> immunglobulin Fc + immunglobulin Fd (artificial substrate, high activity) [Haemophilus influenzae]; immunglobulin A1 + H2O -> immunglobulin Fc + immunglobulin Fd (human myeloma IgA1) [Haemophilus influenzae, Neisseria gonorrhoeae, Neisseria meningitidis, Neisseria gonorrhoeae ATCC 49226, Neisseria meningitidis ATCC 13090]; immunglobulin A1 + H2O -> immunglobulin Fc + immunglobulin Fd (human myeloma immunglobulin A1) [Haemophilus influenzae]; the enzyme activity is several fold higher with artificial substrates, degalactosylated IgA1 and desialylated/degalactosylated IgA1, as compared to the wild-type IgA1 substrate, while the activity with artificial desialylated IgA1 is reduced [Haemophilus influenzae, Neisseria gonorrhoeae, Neisseria meningitidis, Neisseria gonorrhoeae ATCC 49226, Haemophilus influenzae ATCC 10211, Haemophilus influenzae ATCC 49247, Neisseria meningitidis ATCC 13090]; the enzyme activity is several fold higher with artificial substrates, degalactosylated immunglobulin A1 and desialylated/degalactosylated immunglobulin A1, as compared to the wild-type immunglobulin A1 substrate, while the activity with artificial desialylated immunglobulin A1 is reduced [Haemophilus influenzae, Haemophilus influenzae ATCC 10211, Haemophilus influenzae ATCC 49247]
Function: physiological function (the bacteria-derived IgA protease is capable of degrading the pathogenic human agIgA1 and derived immune complexes in vitro and in vivo. Mesangial deposition of aberrantly glycosylated IgA1 (agIgA1) and its immune complexes is a key pathogenic mechanism of IgA nephropathy (IgAN) in humans. The bacteria-derived IgA protease also can efficiently degrade the deposited IgA1-IgG immune complexes in a passive mouse model of IgAN) [Haemophilus influenzae, Neisseria gonorrhoeae, Neisseria meningitidis]; physiological function (the bacteria-derived IgA protease is capable of degrading the pathogenic human agimmunglobulin A1 and derived immune complexes in vitro and in vivo. Mesangial deposition of aberrantly glycosylated immunglobulin A1 (agIgA1) and its immune complexes is a key pathogenic mechanism of IgA nephropathy (IgAN) in humans. The bacteria-derived IgA protease also can efficiently degrade the deposited IgA1-IgG immune complexes in a passive mouse model of IgAN) [Haemophilus influenzae]
Purification: native enzyme by hydrophobic interaction chromatography, ultrafiltration, anion exchange chromatography, dialysis, gel filtration, and again ultrafiltration [Haemophilus influenzae, Neisseria gonorrhoeae, Neisseria meningitidis]
Application: medicine (IgA protease-mediated degradation of agIgA1 and agIgA1 immune complexes is a potential therapy for IgA nephropathy) [Haemophilus influenzae, Neisseria gonorrhoeae, Neisseria meningitidis]
Names used: IgA protease [Haemophilus influenzae, Neisseria gonorrhoeae, Neisseria meningitidis]